7,8-dihydroneopterin
organism not stated, Comparative Toxicogenomics Database, MeSH C000976

Interactions in context:
- 7,8-dihydroneopterin inhibits the reaction [2,2'-azobis(2-amidinopropane) results in increased metabolism of APOB protein] (PMID 14670006)
- 7,8-dihydroneopterin inhibits the reaction [Copper results in increased metabolism of APOB protein] (PMID 14670006)
